EC 1.6.3.1: NAD(P)H oxidase (H2O2-forming) (BRENDA) (part 12 of 14)

Protein in Bos taurus: multienzyme complex [Capuozzo 1993]; studied in [Umeki 1994b, Fukatsu 2007, Zhang 2008a, Chapuis 2009, Zhang 2009a, Gao 2009]
Natural substrates and products in Bos taurus: NADPH + O2 -> NADP+ + O2- [Capuozzo 1993, Umeki 1994b]
Substrates and products in Bos taurus: NADH + H+ + O2 -> NAD+ + H2O2 [Gao 2009]; NADPH + H+ + O2 -> NADP+ + H2O2 [Gao 2009]
Cofactors in Bos taurus: FAD [Umeki 1994b, Gao 2009]; heme [Gao 2009]
Activators (+) in Bos taurus: arachidonic acid (maximal enzyme activity in the presence of 0.25-0.35 mM, inhibition above) [Capuozzo 1993]; GTP-gammaS (optimal concentration approx. 0.015 mM) [Capuozzo 1993]; angiotensin II (potent stimulator of NAD(P)H oxidase O2- production in the vasculature) [Gao 2009]
Inhibitors (-) in Bos taurus: lucensomycin (0.02 mM, 50% inhibition) [Capuozzo 1993]; apocynin (in cells continuously treated with nitric oxide donors, including nitroglycerin, over 2-3 days, basal production of nitrite and nitrate is diminished. The diminished basal nitric oxide levels are mitigated by intermittent treatment allowing an 8-h daily nitrate-free interval during the 2- to 3-day treatment period. Addition of the NAD(P)H oxidase inhibitor apocynin restores the basal levels of nitric oxides that are decreased by continuous nitroglycerin treatment. Apocynin causes significant improvement of increased mRNA and protein levels of endothelial nitric oxide synthase in cells given nitroglycerin continuously over the treatment period. Apocynin also reduces endothelial production of reactive oxygen species after continuous nitroglycerin treatment) [Fukatsu 2007]; apocynin (blocks production of superoxide anion in sarcoplasmic reticulum of coronary arterial myocytes) [Zhang 2008a]; diphenylene iodonium (blocks production of superoxide anion in sarcoplasmic reticulum of coronary arterial myocytes) [Zhang 2008a]; (1R)-1-[(2R,2'R,5R,5'R)-5'-[(1R)-1-hydroxyundec-3-yn-1-yl]octahydro-2,2'-bifuran-5-yl]dodec-4-yn-1-ol [Chapuis 2009]; (1R)-1-[(2R,2'R,5R,5'R)-5'-[(1R)-1-hydroxyundecyl]octahydro-2,2'-bifuran-5-yl]dodecan-1-ol [Chapuis 2009]; (1R,1'R)-1,1'-((2R,2'R,5R,5'R)-octahydro-2,2'-bifuran-5,5'-diyl)-bis-(6-(4-n-butylphenoxy)hex-3-yn-1-ol) [Chapuis 2009]; (1R,1'R)-1,1'-((2R,2'R,5R,5'R)-octahydro-2,2'-bifuran-5,5'-diyl)-bis-(6-(4-n-butylphenoxy)hexan-1-ol) [Chapuis 2009]; apocynin (almost complete inhibition at 0.1 mM) [Zhang 2009a]; diphenylene iodonium [Gao 2009]
Ki in Bos taurus: 0.0000123 mM for (1R)-1-[(2R,2'R,5R,5'R)-5'-[(1R)-1-hydroxyundecyl]octahydro-2,2'-bifuran-5-yl]dodecan-1-ol [Chapuis 2009]; 0.0000196 mM for (1R,1'R)-1,1'-((2R,2'R,5R,5'R)-octahydro-2,2'-bifuran-5,5'-diyl)-bis-(6-(4-n-butylphenoxy)hexan-1-ol) [Chapuis 2009]; 0.0000301 mM for (1R)-1-[(2R,2'R,5R,5'R)-5'-[(1R)-1-hydroxyundec-3-yn-1-yl]octahydro-2,2'-bifuran-5-yl]dodec-4-yn-1-ol [Chapuis 2009]; 0.0000388 mM for (1R,1'R)-1,1'-((2R,2'R,5R,5'R)-octahydro-2,2'-bifuran-5,5'-diyl)-bis-(6-(4-n-butylphenoxy)hex-3-yn-1-ol) [Chapuis 2009]
Specific activity in Bos taurus: 0.015 µmol/min/mg (activity in membranes after 1 h at 25°C) [Capuozzo 1993]; 0.033 µmol/min/mg (activity in freshly prepared membranes at 25°C) [Capuozzo 1993]
Function in Bos taurus: physiological function (cathepsin L-derived endostatin, if excessive, may result in endothelial dysfunction through enhanced production of O2- due to NAD(P)H oxidase activation) [Zhang 2009a]; physiological function (NAD(P)H oxidase is the major source of reactive oxygen species generation in the vasculature in response to high glucose and advanced glycation end-products. NAD(P)H oxidase in phagocytic cells releases reactive oxygen species as a defense against pathogens. Activation of NAD(P)H oxidase in diabetes leads to a cascade of reactive oxygen species production and impaired antioxidant defenses. In early stages of diabetes, NAD(P)H oxidase-derived reactive oxygen species may serve as intracellular mediators to regulate redox-sensitive transcription factors (e.g. Nrf2) involved in adaptive responses to oxidative stress) [Gao 2009]
Expression in Bos taurus: up-regulated (fatty acids activate NADPH oxidase expression/activity) [Gao 2009]
Localisation in Bos taurus: membrane [Capuozzo 1993, Umeki 1994b, Zhang 2009a, Gao 2009]; sarcoplasmic reticulum (local production of superoxide anion, which is increased by M1-receptor agonist, oxotremorine and Ca2+ ionophore, A23187, increased. Inhibitors diphenylene iodonium and apocynin, or superoxide dismutase and catalase, and subunit Nox4 siRNA all substantially block this local production of superoxide anion. Sarcoplasmic superoxide anion producing system is controlled by cADPR-RyR/Ca2+ signaling pathway) [Zhang 2008a]; mitochondrion [Chapuis 2009]
Source tissue in Bos taurus: neutrophil (resting neutrophils) [Capuozzo 1993]; neutrophil [Umeki 1994b]; BAEC cell (bovine aortic endothelial cell) [Fukatsu 2007]; myocyte (primary culture of coronary arterial myocyte) [Zhang 2008a]; heart [Chapuis 2009, Gao 2009]; coronary artery [Zhang 2009a]; aortic endothelial cell [Gao 2009]; aortic smooth muscle cell [Gao 2009]; bone [Gao 2009]; brain [Gao 2009]; breast [Gao 2009]; colon [Gao 2009]; coronary artery endothelial cell [Gao 2009]; endothelium [Gao 2009]; eye [Gao 2009]; gastrointestinal tract [Gao 2009]; inner ear [Gao 2009]; kidney (Nox4 is the predominant isoform expressed in renal cells) [Gao 2009]; lung [Gao 2009]; lymphoid tissue [Gao 2009]; ovary [Gao 2009]; phagocyte [Gao 2009]; placenta [Gao 2009]; prostate gland [Gao 2009]; retina [Gao 2009]; salivary gland [Gao 2009]; skeletal muscle [Gao 2009]; spleen [Gao 2009]; testis [Gao 2009]; thyroid [Gao 2009]; uterus [Gao 2009]; vasculature [Gao 2009]
pH optimum in Bos taurus: 7.4 (assay at) [Chapuis 2009]
Temperature optimum in Bos taurus: 30 °C (assay at) [Chapuis 2009]
Thermal stability in Bos taurus: 25 °C (activity in membranes, approx. 50% activity are lost after 1 h, freeze/thawing accelerates inactivation, loss of 90% activity after 1 h) [Capuozzo 1993]
Application in Bos taurus: medicine (in cells continuously treated with nitric oxide donors, including nitroglycerin, over 2-3 days, basal production of nitrite and nitrate is diminished. The diminished basal nitric oxide levels are mitigated by intermittent treatment allowing an 8-h daily nitrate-free interval during the 2- to 3-day treatment period. Addition of the NAD(P)H oxidase inhibitor apocynin restores the basal levels of nitric oxides that are decreased by continuous nitroglycerin treatment. Apocynin causes significant improvement of increased mRNA and protein levels of endothelial nitric oxide synthase in cells given nitroglycerin continuously over the treatment period. Apocynin also reduces endothelial production of reactive oxygen species after continuous nitroglycerin treatment) [Fukatsu 2007]; medicine (as NAD(P)H oxidase activation may have dual actions in diabetes, selective targeting of the deleterious effects of sustained NAD(P)H oxidase activation, such as eNOS uncoupling, mitochondrial dysfunction, and impaired antioxidant gene expression, may prove beneficial in the treatment of diabetes) [Gao 2009]
Names used in Bos taurus: NADH oxidase [Chapuis 2009]; Duox1 (isoform) [Gao 2009]; Duox2 (isoform) [Gao 2009]; NADPH oxidase [Gao 2009]; NOX1 (isoform) [Gao 2009]; Nox2 (isoform) [Gao 2009]; NOX3 (isoform) [Gao 2009]; Nox4 (isoform) [Gao 2009]; NOX5 (isoform) [Gao 2009]

Protein in Oryctolagus cuniculus: studied in [Liu 2007a, Chan 2007, Ren 2008, Qin 2007, Arora 2010, Winiarska 2011, Zia 2009, Chen 2016]
Natural substrates and products in Oryctolagus cuniculus: hypoosmotic swelling of cardiac myocytes activates volume-sensitive Cl- current via the angiotensin II-reactive oxygen species signalling cascade [Ren 2008]; NADPH + H+ + O2 -> NADP+ + H2O2 [Chen 2016]
Substrates and products in Oryctolagus cuniculus: NADH + H+ + O2 -> NAD+ + H2O2 [Arora 2010]; NADPH + H+ + O2 -> NADP+ + H2O2 [Arora 2010, Winiarska 2011, Zia 2009]
Cofactors in Oryctolagus cuniculus: FAD [Arora 2010]; heme [Arora 2010]; NADPH [Winiarska 2011, Chen 2016]
Activators (+) in Oryctolagus cuniculus: when luminal NaCl in kidney is switched from 10 to 80 mM, a situation of initiating maximum tubuloglomerular feedback response, superoxide anion production significantly increases. In the presence of apocynin, superoxide anion production is inhibited by 80% [Liu 2007a]
Inhibitors (-) in Oryctolagus cuniculus: apocynin (when luminal NaCl in kidney is switched from 10 to 80 mM, a situation of initiating maximum tubuloglomerular feedback response, superoxide anion production significantly increases. In the presence of apocynin, superoxide anion production is inhibited by 80%) [Liu 2007a]; apocynin (after 14 days, local treatment with apocynin via the adventitia, reduces superoxide generation. Apocynin significantly reduces neointima formation and proliferation of cells in both the neointima and adventitia. Nitric oxide-dependent vasorelaxation to acetylcholine, which is normally impaired in collared arteries, is improved, and apocynin suppresses the endothelial expression of intracellular adhesion molecule- and vascular cell adhesion molecule-) [Chan 2007]; apocynin (in rabbits with heart failure induced by myocardial infarction, apocynin reduces NADPH oxidase activity, subunit p47phox protein, oxidative stress, myocyte apoptosis, and Bax protein, increases Bcl-2 protein, and ameliorates left ventricular dilatation and dysfunction) [Qin 2007]; apocynin (also named acetovanillone, 4'-hydroxy-3'-methoxyacetophenone) [Winiarska 2011]; apocynin [Zia 2009]
Function in Oryctolagus cuniculus: physiological function (cardiovascular NAD(P)H oxidases play important roles in physiological processes such as blood pressure regulation as well as pathophysiological events including hypertension and atherosclerosis) [Arora 2010]; malfunction (the inhibition of NADPH oxidase may contribute to lowered rate of renal gluconeogenesis, probably due to decreasing phosphoenolpyruvate carboxykinase activity) [Winiarska 2011]; malfunction (NAD(P)H oxidase inhibition by apocynin might suppress reactive oxygen species production and confer neuroprotection in premature infants with intraventricular hemorrhage) [Zia 2009]; physiological function (germinal matrix hemorrhage-intraventricular hemorrhage, by induction of NAD(P)H oxidases, may cause oxidative/nitrosative stress contributing to brain injuries. Activation of NAD(P)H oxidase is the predominant mechanism of free-radical generation in pups with intraventricular hemorrhage) [Zia 2009]
Expression in Oryctolagus cuniculus: up-regulated (NAD(P)H oxidase activity is increased in hypertension) [Arora 2010]; up-regulated (NADPH oxidase activity is significantly increased in both the periventricular region and cortex of pups with intraventricular hemorrhage than glycerol- and saline-treated controls at 6h age, and remains substantially elevated at 24h postnatal age) [Zia 2009]
Localisation in Oryctolagus cuniculus: membrane [Arora 2010]
Source tissue in Oryctolagus cuniculus: kidney (loop of Henle and macula densa) [Liu 2007a]; artery [Chan 2007, Arora 2010]; ventriculus [Ren 2008]; heart (rabbits with heart failure induced by myocardial infarction exhibit left ventricular dilatation and systolic dysfunction. Changes are associated with increases in NADPH oxidase activity, subunit p47phox protein expression, 8-hydroxydeoxyguanosine expression, 4-hydroxy-2-nonenal expression, myocyte apoptosis, and Bax protein and a decrease in Bcl-2 protein) [Qin 2007]; colon [Arora 2010]; endothelium [Arora 2010]; kidney [Arora 2010, Winiarska 2011]; lung [Arora 2010]; neutrophil [Arora 2010]; phagocyte [Arora 2010]; skeletal muscle [Arora 2010]; skin [Arora 2010]; vascular smooth muscle [Arora 2010]; renal proximal tubule [Winiarska 2011]; forebrain [Zia 2009]; testis [Chen 2016]
Post-translational modification in Oryctolagus cuniculus: phosphoprotein [Arora 2010]
Subunits in Oryctolagus cuniculus: x * 90000, SDS-PAGE [Chen 2016]
Cloning in Oryctolagus cuniculus: expressed in COS-7 cells [Chen 2016]
Application in Oryctolagus cuniculus: medicine (in macula densa, increasing luminal NaCl induces superoxide anion production during tubuloglomerular feedback. Superoxide anion generated by the macula densa is primarily derived from NAD(P)H oxidase and is induced by depolarization) [Liu 2007a]; medicine (after 14 days, local treatment with apocynin via the adventitia, reduces superoxide generation. Apocynin significantly reduces neointima formation and proliferation of cells in both the neointima and adventitia. Nitric oxide-dependent vasorelaxation to acetylcholine, which is normally impaired in collared arteries, is improved, and apocynin suppresses the endothelial expression of intracellular adhesion molecule- and vascular cell adhesion molecule-) [Chan 2007]; medicine (hypoosmotic swelling of cardiac myocytes activates volume-sensitive Cl- current via the angiotensin II-reactive oxygen species signalling cascade. In several models of cardiac disease, volume-sensitive Cl- current is persistently activated) [Ren 2008]; medicine (in rabbits with heart failure induced by myocardial infarction, treatment with inhibitor apocynin reduces NADPH oxidase activity, subunit p47phox protein, oxidative stress, myocyte apoptosis, and Bax protein, increases Bcl-2 protein, and ameliorates left ventricular dilatation and dysfunction) [Qin 2007]
Names used in Oryctolagus cuniculus: NOX [Arora 2010, Winiarska 2011]; NADPH oxidase [Winiarska 2011, Zia 2009]; NADPH oxidase 5 [Chen 2016]; NOX5 [Chen 2016]

Protein in Thermococcus kodakarensis: TK0304 (Q5JFZ8) (gene tk0304) [Wu 2012]; TK0304 (Q5JFZ8), TK1186 (Q5JGF8), TK1299 (Q5JGP4), TK0828 (Q5JHY2), TK1481 (Q5JJB9) [Harnvoravongchai 2014]
Natural substrates and products in Thermococcus kodakarensis: KOD1 (TkNOX) catalyzes oxidation of NADH and NADPH with oxygen from atmospheric air as an electron acceptor [Wu 2012]; NADH + H+ + O2 -> NAD+ + H2O2 [Wu 2012]; NADPH + H+ + O2 -> NADP+ + H2O2 [Wu 2012]
Substrates and products in Thermococcus kodakarensis: NADH + H+ + O2 -> NAD+ + H2O2 [Harnvoravongchai 2014]; NADH + H+ + O2 -> NAD+ + H2O2 (activity with NADPH is much lower than with NADH) [Harnvoravongchai 2014]; NADPH + H+ + O2 -> NADP+ + H2O2 [Harnvoravongchai 2014]; NADPH + H+ + O2 -> NADP+ + H2O2 (activity with NADPH is much lower than with NADH) [Harnvoravongchai 2014]
Cofactors in Thermococcus kodakarensis: FAD [Wu 2012]; NADH [Wu 2012, Harnvoravongchai 2014]; NADPH [Wu 2012, Harnvoravongchai 2014]; NADH (preference to NADPH versus NADH as an electron donor during oxygen reduction) [Harnvoravongchai 2014]; NADPH (preference to NADPH versus NADH as an electron donor during oxygen reduction) [Harnvoravongchai 2014]
Inhibitors (-) in Thermococcus kodakarensis: CoA (NADH-dependent oxidase activities is strongly inhibited by addition of free CoA, whereas NADPH dependent activity is not; NADH-dependent oxidase activities is strongly inhibited by addition of free CoA, whereas NADPH dependent activity is not; NADH-dependent oxidase activities is strongly inhibited by addition of free CoA, whereas NADPH dependent activity is not; NADH-dependent oxidase activities is strongly inhibited by addition of free CoA, whereas NADPH dependent activity is not) [Harnvoravongchai 2014]
Specific activity in Thermococcus kodakarensis: 0.16 µmol/min/mg (purified recombinant enzyme, with NADPH in a coupled reaction with (S)-specific ADH from Rhodococcus erythropolis, pH 7.0, 30°C) [Wu 2012]; 0.38 µmol/min/mg (purified recombinant enzyme, with NADH in a coupled reaction with (S)-specific ADH from Rhodococcus erythropolis, pH 7.0, 30°C) [Wu 2012]
Subunits in Thermococcus kodakarensis: 2 * 40000, SDS-PAGE [Harnvoravongchai 2014]; homodimer [Harnvoravongchai 2014]; homodimer (2 * 49000, SDS-PAGE) [Harnvoravongchai 2014]; homohexamer (6 * 50000, SDS-PAGE) [Harnvoravongchai 2014]; homotetramer (4 * 49000, SDS-PAGE) [Harnvoravongchai 2014]
Molecular weight in Thermococcus kodakarensis: 40000 Da (2 * 40000, SDS-PAGE) [Harnvoravongchai 2014]; 49000 Da (2 * 49000, SDS-PAGE) [Harnvoravongchai 2014]; 49000 Da (4 * 49000, SDS-PAGE) [Harnvoravongchai 2014]; 50000 Da (6 * 50000, SDS-PAGE) [Harnvoravongchai 2014]; 100000 Da [Harnvoravongchai 2014]; 330000 Da (gel filtration) [Harnvoravongchai 2014]
pH optimum in Thermococcus kodakarensis: 7 (assay at) [Wu 2012]; 8 (assay at) [Harnvoravongchai 2014]
pH range in Thermococcus kodakarensis: the partially purified ReADH shows a preference for an alkaline pH range for the oxidation of (RS)-1-phenylethanol in a coupled reaction with (S)-specific ADH from Rhodococcus erythropolis, the highest activity occurs at pH 12.0 [Wu 2012]
Temperature optimum in Thermococcus kodakarensis: 90 °C (above) [Wu 2012]; 70 °C (assay at) [Harnvoravongchai 2014]
Temperature range in Thermococcus kodakarensis: 30-90 °C (and above, activity range, profile overview) [Wu 2012]
Thermal stability in Thermococcus kodakarensis: 65 °C (the enzyme shows a 25% loss of activity after incubation at 65°C for 1 h) [Wu 2012]
Cloning in Thermococcus kodakarensis: gene tk0304, functional expression in Escherichia coli strain BL21-CodonPlus(DE3)-RIL [Wu 2012]; expression in Escherichia coli [Harnvoravongchai 2014]
Purification in Thermococcus kodakarensis: recombinant enzyme from Escherichia coli strain BL21-CodonPlus(DE3)-RIL partially by heat treatment at 65°C for 15 min [Wu 2012]
Application in Thermococcus kodakarensis: synthesis (usage of the enzyme for regeneration of both NADP+ and NAD+ in alcohol dehydrogenase-catalyzed enantioselective oxidation of racemic 1-phenylethanol. NADP+ regeneration at 30°C by TkNOX coupled with (R)-specific ADH from Lactobacillus kefir results in successful acquisition of optically pure (S)-1-phenylethanol, or at 45-60°C with moderately thermostable (S)-specific ADH from Rhodococcus erythropolis in optically pure (R)-1-phenylethanol, giving the possibility to operate the enantioselective bioconversion accompanying NAD+ regeneration at high temperatures, advantage of the combination of thermostable enzymes) [Wu 2012]
Names used in Thermococcus kodakarensis: KOD1 [Wu 2012]; NOX [Wu 2012, Harnvoravongchai 2014]; NAD(P)H oxidase [Harnvoravongchai 2014]; TK0304 (locus name) [Harnvoravongchai 2014]; TK0828 (locus name) [Harnvoravongchai 2014]; TK1186 (locus name) [Harnvoravongchai 2014]; TK1299 (locus name) [Harnvoravongchai 2014]; TK1481 (locus name) [Harnvoravongchai 2014]

Protein in Arabidopsis thaliana: RBOHD (Q9FIJ0) (isoform RbohD) [Ogasawara 2008]; isoform Rhd2/Atrbohc [Macpherson 2008]; studied in [Hamann 2009, Sirichandra 2009, Kawarazaki 2013]
Natural substrates and products in Arabidopsis thaliana: lignin deposition induced by cellulose biosynthesis inhibition is regulated by JAR1-1 and NADPH oxidase-dependent signalling processes [Hamann 2009]; NADH + H+ + O2 -> NAD+ + H2O2 [Kawarazaki 2013]; NADPH + H+ + O2 -> NADP+ + H2O2 [Kawarazaki 2013]
Cofactors in Arabidopsis thaliana: NADH [Kawarazaki 2013]; NADPH [Kawarazaki 2013]
Metals and ions in Arabidopsis thaliana: Ca2+ (activates) [Kawarazaki 2013]
Activators (+) in Arabidopsis thaliana: calyculin (isoform RbohD is directly phosphorylated in vivo. Phophorylation is enhanced in presence of protein phosphatase inhibitor calyculin. Calyculin itself induces reactive oxygen species production and dramatically enhances the ionomycin-induced reactive oxygen species production of isoform RbohD) [Ogasawara 2008]; ionomycin (reactive oxygen species production by isoform RbohD is induced in presence of ionomycin. Ionomycin induces calcium influx into the cell, and following Ca2+ binding to the EF-hand motif of RbohD, conformational changes result in activation) [Ogasawara 2008]; SRC2 protein (enhances the reactive oxygen species-producing activity of NADPH oxidase RbohF) [Kawarazaki 2013]
Inhibitors (-) in Arabidopsis thaliana: diphenylene iodinium (inhibition of NAD(P)H oxidase, causes wild-type plants to phenocopy the isoform rdh2/Atrbohc mutant) [Macpherson 2008]
Source tissue in Arabidopsis thaliana: root (root hair bulge) [Macpherson 2008]; seedling [Hamann 2009]; guard cell (the plant hormone abscisic acid triggers production of reactive oxygen species in guard cells via the AtrbohD and AtrbohF NADPH oxidases, leading to stomatal closure. The ABA-activated SnRK2 protein kinase open stomata 1 (OST1) regulates AtrbohF activity) [Sirichandra 2009]
Post-translational modification in Arabidopsis thaliana: phosphoprotein (isoform RbohD is directly phosphorylated in vivo. Phophorylation is enhanced in presence of protein phosphatase inhibitor calyculin) [Ogasawara 2008]; phosphoprotein (phosphorylation of the Arabidopsis AtrbohF NADPH oxidase by SnRK2 protein kinase open stomata 1 (OST1) protein kinase) [Sirichandra 2009]; phosphoprotein [Kawarazaki 2013]
Variants in Arabidopsis thaliana: mutants lacking the activity of isoform rdh2/Atrbohc exhibit an impaired root epidermal cell wall, and mutant root hair bulges burst more than wild-type when challegned in situ with hypo-osmotic low ionic strength medium [Macpherson 2008]; S174A (substitution of Ser174 to Ala results in about 40% reduction in the phosphorylation of AtrbohF by SnRK2 protein kinase open stomata 1 (OST1)) [Sirichandra 2009]
Subunits in Arabidopsis thaliana: x * 111000, FLAG-tagged enzyme, SDS-PAGE [Kawarazaki 2013]
Cloning in Arabidopsis thaliana: expressed in HEK-293T cells [Kawarazaki 2013]
Names used in Arabidopsis thaliana: Atrbohc [Macpherson 2008]; RDH2 [Macpherson 2008]; AtrbohD NADPH oxidase [Sirichandra 2009]; AtrbohF NADPH oxidase [Sirichandra 2009]; NADPH oxidase [Kawarazaki 2013]; RbohF [Kawarazaki 2013]

Protein in Saccharolobus solfataricus: studied in [Arcari 2000]
Substrates and products in Saccharolobus solfataricus: NADH + H+ + O2 -> NAD+ + H2O2 (oxidizes NADH and, less efficiently, NADPH) [Arcari 2000]; NADPH + H+ + O2 -> NADP+ + H2O2 (oxidizes NADH and, less efficiently, NADPH (2fold lower activity)) [Arcari 2000]
Cofactors in Saccharolobus solfataricus: FAD (contains 1 FAD molecule/subunit, the enzyme requires the presence of FAD as cofactor) [Arcari 2000]; NADH (oxidizes NADH and, less efficiently, NADPH) [Arcari 2000]; NADPH (2fold lower activity compared to NADH) [Arcari 2000]
KM in Saccharolobus solfataricus: 0.413 mM for NADH (pH 5.5, 65°C) [Arcari 2000]
kcat in Saccharolobus solfataricus: 4.4 s-1 for NADH (pH 5.5, 65°C) [Arcari 2000]
kcat/KM in Saccharolobus solfataricus: 10.7 mM-1 s-1 for NADH (pH 5.5, 65°C) [Arcari 2000]
Specific activity in Saccharolobus solfataricus: 2.8 µmol/min/mg (pH 5.5, 65°C) [Arcari 2000]
Subunits in Saccharolobus solfataricus: homodimer (2 * 38000, SDS-PAGE) [Arcari 2000]; homodimer (2 * 36508, calculated from sequence) [Arcari 2000]
Molecular weight in Saccharolobus solfataricus: 36508 Da (2 * 36508, calculated from sequence) [Arcari 2000]; 38000 Da (2 * 38000, SDS-PAGE) [Arcari 2000]
pH optimum in Saccharolobus solfataricus: 5.5 (assay at) [Arcari 2000]
Temperature optimum in Saccharolobus solfataricus: 65 °C (assay at) [Arcari 2000]; 87 °C [Arcari 2000]
Temperature range in Saccharolobus solfataricus: 80-95 °C (80°C: about 45% of maximal activity, 95°C: about 45% of maximal activity) [Arcari 2000]
Thermal stability in Saccharolobus solfataricus: 75 °C (temperature for half-denaturation in presence of 8 M urea) [Arcari 2000]; 87 °C (the enzyme remains stable for 60 min) [Arcari 2000]; 93 °C (temperature for half-denaturation in absence of 8 M urea) [Arcari 2000]; 105 °C (t1/2: about 2 min) [Arcari 2000]
Stability in Saccharolobus solfataricus: presence of trypsin at a 3:1 weight ratio [Arcari 2000]; resistance to trypsin, cleavage of in two major fragments of about 21 and 14 kDa is obtained after incubation of the protein for 20 h at 37°C in the [Arcari 2000]; the enzyme is resistant against chemical and physical denaturating agents [Arcari 2000]
Names used in Saccharolobus solfataricus: SsNOX38 [Arcari 2000]

Protein in Canis lupus familiaris: studied in [De Deken 2002, De Deken 2000, Nishikawa 2007, Sanchez 2008]
Natural substrates and products in Canis lupus familiaris: NAD(P)H + H+ + O2 -> NAD(P)+ + H2O2 (production of hydrogen peroxide in thyroid gland that is required for thyroid hormone synthesis) [De Deken 2002, De Deken 2000]
Substrates and products in Canis lupus familiaris: NAD(P)H + H+ + O2 -> NAD(P)+ + H2O2 [De Deken 2002, De Deken 2000]
Metals and ions in Canis lupus familiaris: Ca2+ (regulates enzyme activity) [De Deken 2002, De Deken 2000]; Ca2+ (required for full activity) [De Deken 2000]
Activators (+) in Canis lupus familiaris: forskolin (enhances expression of protein) [De Deken 2002]; upregulated by agents activationg cAMP pathway [De Deken 2000]
Inhibitors (-) in Canis lupus familiaris: (-)-epigallocatechin gallate (inhibition of intracellular reactive oxygen species generation, inhibition of translocation of cytosolic subunits into membrane) [Nishikawa 2007]; (-)-epigallocatechin-3-O-(3-O-methyl)-gallate (inhibition of intracellular reactive oxygen species generation) [Nishikawa 2007]; apocynin (in sarcoplasmic reticulum vesicles isolated after exercise and tachycardia, apocynin prevents the increase in ryanodine receptor-2 S-glutathionylation, reduced calcium release activity, and completely prevents the protective effects of exercise and tachycardia on infarct size) [Sanchez 2008]
Localisation in Canis lupus familiaris: apical plasma membrane [De Deken 2002, De Deken 2000]
Source tissue in Canis lupus familiaris: thyroid gland (follicular cells) [De Deken 2002]; different tissues screened for ThOX2, except for a weak signal in stomach ThOX2 in exclusively found in thyroid cells [De Deken 2000]; stomach (very weak signal) [De Deken 2000]; thyroid gland [De Deken 2000]; mastocytoma cell (cutaneous mastocytoma cell) [Nishikawa 2007]; ventriculus (in sarcoplasmic reticulum vesicles isolated after exercise and tachycardia, increase in NAD(P)H oxidase activity, ryanodine receptor-2 S-glutathionylation, and calcium release rates. Cardiac muscle displays significant colocalization of NADPH oxidase and ryanodine receptor-2) [Sanchez 2008]
Molecular weight in Canis lupus familiaris: 180000 Da (SDS-PAGE) [De Deken 2000]
Application in Canis lupus familiaris: medicine (in sarcoplasmic reticulum vesicles isolated after exercise and tachycardia, increase in NAD(P)H oxidase activity, ryanodine receptor-2 S-glutathionylation, and calcium release rates. Apocynin prevents the increase in ryanodine receptor-2 S-glutathionylation, reduced calcium release activity, and completely prevents the protective effects of exercise and tachycardia on infarct size) [Sanchez 2008]

References:
[Capuozzo 1993] Capuozzo, E.; Crifo, C.; Salerno, C. Polyene antibiotics inhibit superoxide-producing NADPH oxidase in a polymorphonuclear cell-free system (1993), Biochem. Pharmacol., 45, 766-768.
[Umeki 1994b] Umeki, S. Mechanisms for the activation/electron transfer of neutrophil NADPH-oxidase complex and molecular pathology of chronic granulomatous disease (1994), Ann. Hematol., 68, 267-277.
[De Deken 2002] De Deken, X.; Wang, D.; Dumont, J.E.; Miot, F. Characterization of ThOX proteins as components of the thyroid H2O2-generating system (2002), Exp. Cell Res., 273, 187-196.
[De Deken 2000] De Deken, X.; Wang, D.; Many, M.C.; Costagliola, S.; Libert, F.; Vassart, G.; Dumont, J.E.; Miot, F. Cloning of two human thyroid cDNAs encoding new members of the NADPH oxidase family (2000), J. Biol. Chem., 275, 23227-23233.
[Fukatsu 2007] Fukatsu, A.; Hayashi, T.; Miyazaki-Akita, A.; Matsui-Hirai, H.; Furutate, Y.; Ishitsuka, A.; Hattori, Y.; Iguchi, A. Possible usefulness of apocynin, an NADPH oxidase inhibitor, for nitrate tolerance: prevention of NO donor-induced endothelial cell abnormalities (2007), Am. J. Physiol. Heart Circ. Physiol., 293, H790-H797.
[Liu 2007a] Liu, R.; Garvin, J.L.; Ren, Y.; Pagano, P.J.; Carretero, O.A. Depolarization of the macula densa induces superoxide production via NAD(P)H oxidase (2007), Am. J. Physiol. Renal Physiol., 292, F1867-F1872.
[Nishikawa 2007] Nishikawa, H.; Wakano, K.; Kitani, S. Inhibition of NADPH oxidase subunits translocation by tea catechin EGCG in mast cell (2007), Biochem. Biophys. Res. Commun., 362, 504-509.
[Chan 2007] Chan, E.C.; Datla, S.R.; Dilley, R.; Hickey, H.; Drummond, G.R.; Dusting, G.J. Adventitial application of the NADPH oxidase inhibitor apocynin in vivo reduces neointima formation and endothelial dysfunction in rabbits (2007), Cardiovasc. Res., 75, 710-718.
[Sanchez 2008] Sanchez, G.; Escobar, M.; Pedrozo, Z.; Macho, P.; Domenech, R.; Haertel, S.; Hidalgo, C.; Donoso, P. Exercise and tachycardia increase NADPH oxidase and ryanodine receptor-2 activity: possible role in cardioprotection (2008), Cardiovasc. Res., 77, 380-386.
[Ren 2008] Ren, Z.; Raucci, F.J.; Browe, D.M.; Baumgarten, C.M. Regulation of swelling-activated Cl- current by angiotensin II signalling and NADPH oxidase in rabbit ventricle (2008), Cardiovasc. Res., 77, 73-80.
[Zhang 2008a] Zhang, F.; Jin, S.; Yi, F.; Xia, M.; Dewey, W.L.; Li, P.L. Local production of O2- by NAD(P)H oxidase in the sarcoplasmic reticulum of coronary arterial myocytes: cADPR-mediated Ca2+ regulation (2008), Cell. Signal., 20, 637-644.
[Qin 2007] Qin, F.; Simeone, M.; Patel, R. Inhibition of NADPH oxidase reduces myocardial oxidative stress and apoptosis and improves cardiac function in heart failure after myocardial infarction (2007), Free Radic. Biol. Med., 43, 271-281.
[Ogasawara 2008] Ogasawara, Y.; Kaya, H.; Hiraoka, G.; Yumoto, F.; Kimura, S.; Kadota, Y.; Hishinuma, H.; Senzaki, E.; Yamagoe, S.; Nagata, K.; Nara, M.; Suzuki, K.; Tanokura, M.; Kuchitsu, K. Synergistic activation of the Arabidopsis NADPH oxidase AtrbohD by Ca2+ and phosphorylation (2008), J. Biol. Chem., 283, 8885-8892.
[Macpherson 2008] Macpherson, N.; Takeda, S.; Shang, Z.; Dark, A.; Mortimer, J.C.; Brownlee, C.; Dolan, L.; Davies, J.M. NADPH oxidase involvement in cellular integrity (2008), Planta, 227, 1415-1418.
[Hamann 2009] Hamann, T.; Bennett, M.; Mansfield, J.; Somerville, C. Identification of cell-wall stress as a hexose-dependent and osmosensitive regulator of plant responses (2009), Plant J., 57, 1015-1026.
[Chapuis 2009] Chapuis, J.C.; Khdour, O.; Cai, X.; Lu, J.; Hecht, S.M. Synthesis and characterization of Deltalac-acetogenins that potently inhibit mitochondrial complex I (2009), Bioorg. Med. Chem., 17, 2204-2209.
[Sirichandra 2009] Sirichandra, C.; Gu, D.; Hu, H.C.; Davanture, M.; Lee, S.; Djaoui, M.; Valot, B.; Zivy, M.; Leung, J.; Merlot, S.; Kwak, J.M. Phosphorylation of the Arabidopsis AtrbohF NADPH oxidase by OST1 protein kinase (2009), FEBS Lett., 583, 2982-2986.
[Zhang 2009a] Zhang, F.; Zhang, Y.; Li, P.L. Dependence of cathepsin L-induced coronary endothelial dysfunction upon activation of NAD(P)H oxidase (2009), Microvasc. Res., 78, 45-50.
[Arora 2010] Arora, S.; Vaishya, R.; Dabla, P.K.; Singh, B. NAD(P)H oxidases in coronary artery disease (2010), Adv. Clin. Chem., 50, 65-86.
[Gao 2009] Gao, L.; Mann, G.E. Vascular NAD(P)H oxidase activation in diabetes: a double-edged sword in redox signalling (2009), Cardiovasc. Res., 82, 9-20.
[Winiarska 2011] Winiarska, K.; Grabowski, M.; Rogacki, M.K. Inhibition of renal gluconeogenesis contributes to hypoglycaemic action of NADPH oxidase inhibitor, apocynin (2011), Chem. Biol. Interact., 189, 119-126.
[Zia 2009] Zia, M.T.; Csiszar, A.; Labinskyy, N.; Hu, F.; Vinukonda, G.; LaGamma, E.F.; Ungvari, Z.; Ballabh, P. Oxidative-nitrosative stress in a rabbit pup model of germinal matrix hemorrhage: role of NAD(P)H oxidase (2009), Stroke, 40, 2191-2198.
[Arcari 2000] Arcari, P.; Masullo, L.; Masullo, M.; Catanzano, F.; Bocchini, V. A NAD(P)H oxidase isolated from the archaeon Sulfolobus solfataricus is not homologous with another NADH oxidase present in the same microorganism. Biochemical characterization of the enzyme and cloning of the encoding gene (2000), J. Biol. Chem., 275, 895-900.
[Wu 2012] Wu, X.; Kobori, H.; Orita, I.; Zhang, C.; Imanaka, T.; Xing, X.H.; Fukui, T. Application of a novel thermostable NAD(P)H oxidase from hyperthermophilic archaeon for the regeneration of both NAD+ and NADP+ (2012), Biotechnol. Bioeng., 109, 53-62.
[Harnvoravongchai 2014] Harnvoravongchai, P.; Kobori, H.; Orita, I.; Nakamura, S.; Imanaka, T.; Fukui, T. Characterization and gene deletion analysis of four homologues of group 3 pyridine nucleotide disulfide oxidoreductases from Thermococcus kodakarensis (2014), Extremophiles, 18, 603-616.
[Kawarazaki 2013] Kawarazaki, T.; Kimura, S.; Iizuka, A.; Hanamata, S.; Nibori, H.; Michikawa, M.; Imai, A.; Abe, M.; Kaya, H.; Kuchitsu, K. A low temperature-inducible protein AtSRC2 enhances the ROS-producing activity of NADPH oxidase AtRbohF (2013), Biochim. Biophys. Acta, 1833, 2775-2780 .
[Chen 2016] Chen, F.; Yin, C.; Dimitropoulou, C.; Fulton, D.J. Cloning, characteristics, and functional analysis of rabbit NADPH oxidase 5 (2016), Front. Physiol., 7, 284 .